EC 2.7.10.1: receptor protein-tyrosine kinase (BRENDA) (part 11 of 17)

Matsumura, I.; Mizuki, M.; Kanakura, Y. Roles for deregulated receptor tyrosine kinases and their downstream signaling molecules in hematologic malignancies (2008), Cancer Sci., 99, 479-485.
Organisms: Canis lupus familiaris, Homo sapiens, Mus musculus
Protein: KIT (O97799) [Canis lupus familiaris]
Activators (+): constitutive activation of RTKs is provoked by several mechanisms including chromosomal translocations and various mutations involving their regulatory regions. Missense, insertion or deletion mutations in the regulatory regions, such as juxtamembrane domain, activation loop, and extracellular domain, also cause constitutive activation of RTKs mainly by preventing the auto-inhibitory regulation [Homo sapiens]
Inhibitors (-): CEP701 (inhibits FLT3) [Homo sapiens]; imatinib (inhibits c-Kit and PDGFR) [Homo sapiens]; MLN518 (inhibits FLT3) [Homo sapiens]; PKC412 (inhibits FLT3) [Homo sapiens]; SU11248 (inhibits FLT3) [Homo sapiens]
Localisation: membrane (RTKs consist of an extracellular ligand-binding domain, a transmembrane domain, a highly conserved intracellular kinase domain and a C-terminal tail) [Homo sapiens]
Source tissue: FM3A cell [Mus musculus]; HMC-1 cell [Homo sapiens]; mast cell tumor cell [Canis lupus familiaris]
Variants: D816F (c-Kit mutant, in patients with aggressive mastocytosis or AML patients) [Homo sapiens]; D816H (c-Kit mutant, in patients with aggressive mastocytosis or AML patients) [Homo sapiens]; D816V (c-Kit mutant, in patients with aggressive mastocytosis or AML patients) [Homo sapiens]; D816V (FLT3 mutant, in 7% of AML patients) [Homo sapiens]; D816Y (c-Kit mutant, in patients with aggressive mastocytosis or AML patients) [Homo sapiens]; D835Y (FLT3 mutant, in 7% of AML patients) [Homo sapiens]; DELTA(T573-H579) (c-Kit mutant, juxtamembrane mutation) [Mus musculus]; K650E (FGFR3 mutant, activating mutation) [Homo sapiens]; c-Kit mutant, juxtamembrane mutation [Canis lupus familiaris]; c-Kit mutants harboring extracellular domain mutations are not constitutively active, whereas extracellular domain mutants of c-FMS are constitutively active and oncogenic. Extracellular domain mutation of FGFR disturbs the autoinhibitory mechanism, resulting in constitutive acitvation [Homo sapiens]; V560G (c-Kit mutant, juxtamembrane mutation) [Homo sapiens]; Y719F (c-Kit mutant, does not abolish kinase activity) [Homo sapiens]; Y719F (c-Kit mutant, knock-in mouse, which does not show an apparent abnormality in hematopoiesis) [Mus musculus]
Application: medicine (patients with PDGFRbeta rearrangement reveal common clinical features resembling chronic myelogenous leukemia or chronic myelomonocytic leukemia. FGFR3 is involved peripheral T cell lymphoma) [Homo sapiens]
Names used: c-fms [Homo sapiens]; c-kit [Mus musculus, Homo sapiens, Canis lupus familiaris]; CSF-1R [Homo sapiens]; epidermal growth factor receptor [Homo sapiens]; FGFR3 [Homo sapiens]; fibroblast growth factor receptor [Homo sapiens]; FLT3 [Homo sapiens]; IGF-1 receptor [Homo sapiens]; insulin-growth factor-1 receptor [Homo sapiens]; PDGF receptor [Homo sapiens]; PDGFRalpha [Homo sapiens]; PDGFRbeta [Homo sapiens]; platelet-derived growth factor receptor [Homo sapiens]; receptor for macrophage colony-stimulating factor [Homo sapiens]; receptor for stem cell factor [Homo sapiens]; receptor tyrosine kinase [Mus musculus, Homo sapiens, Canis lupus familiaris]; RTKs [Mus musculus, Homo sapiens, Canis lupus familiaris]

Zhang, D.Y.; Wang, Y.; Lau, C.P.; Tse, H.F.; Li, G.R. Both EGFR kinase and Src-related tyrosine kinases regulate human ether-a-go-go-related gene potassium channels (2008), Cell. Signal., 20, 1815-1821.
Organisms: Homo sapiens
Inhibitors (-): AG556 (highly selective EGFR kinase inhibitor, 0.01 mM inhibits human ether-a-go-go-related gene channel current and the effect is significantly countered by the protein tyrosine phosphatase inhibitor orthovanadate (1 mM)); genistein (broad-spectrum protein tyrosine kinase inhibitor, 0.03 mM inhibits human ether-a-go-go-related gene channel current and the effect is significantly countered by the protein tyrosine phosphatase inhibitor orthovanadate (1 mM))
Source tissue: HEK-293 cell
Application: medicine (human ether-a-go-go-related gene channels are regulated by EGFR kinase and Src-family kinases. EGFR kinase likely works on residue Y611. Regulation of human ether-a-go-go-related gene channels by protein tyrosine kinases likely modifies the channel activity and thus alters electrophysiological properties including action potential duration and cell excitability in human heart and neurons)
Names used: EGFR kinase; epidermal growth factor receptor kinase

Koch, S.; Jacobi, A.; Ryser, M.; Ehninger, G.; Thiede, C. Abnormal localization and accumulation of FLT3-ITD, a mutant receptor tyrosine kinase involved in leukemogenesis (2008), Cells Tissues Organs, 188, 225-235.
Organisms: Homo sapiens
Activators (+): FLT3 wild-type receptor protein is phosphorylated only upon stimulation with FLT3 ligand
Localisation: cell surface (wild-type FLT3 receptor protein); endoplasmic reticulum (transient overexpression per se leads to accumulation of wild-type FLT3 receptor protein in the endoplasmic reticulum in addition to surface localization, probably due to inefficient intracellular transport by the overloaded sorting machinery of the secretory pathway)
Source tissue: EoL-1 cell (wild-type FLT3 receptor protein); mutant FLT3 receptor protein present in MV4-11 cells
Variants: a mutant FLT3 receptor protein with an internal tandem duplication (FLT3-ITD) accumulates in a perinuclear region and is not detectable at the plasma membrane. Mutant accumulation can neither be detected in the endoplasmic reticulum nor in the Golgi apparatus. The mutant protein resides most probably in an unidentified compartment of the secretory pathway between the endoplasmic reticulum and the Golgi apparatus. FLT3 mutant receptor protein is constitutively phosphorylated and therefore activated. FLT3 wild-type receptor protein expression level is higher than the expression level of the mutant FLT3 receptor protein
Cloning: wild-type and mutant FLT3 receptor protein expressed in retrovirally transduced COS-7 cells
Application: medicine (the constitutively active immature mutant FLT3 receptor protein with an internal tandem duplication is aberrantly accumulating intracellularly in an unidentified compartment of the secretory pathway. From its intracellular location, it may be able to recruit additional or different signaling pathways compared to the predominantly surface-localized wild-type FLT3 receptor protein enabling transformation of the cell)
Names used: FLT3; FLT3 receptor protein; fms-like tyrosine kinase 3; subclass III receptor tyrosine kinase

Baskar, S.; Kwong, K.Y.; Hofer, T.; Levy, J.M.; Kennedy, M.G.; Lee, E.; Staudt, L.M.; Wilson, W.H.; Wiestner, A.; Rader, C. Unique cell surface expression of receptor tyrosine kinase ROR1 in human B-cell chronic lymphocytic leukemia (2008), Clin. Cancer Res., 14, 396-404.
Organisms: Homo sapiens
Protein: ROR1 (Q01973)
Activators (+): EBV transformation does not induce ROR1 protein or ROR1 mRNA expression
Localisation: cell surface (cell surface expression of ROR1 is uniform and constitutive, i.e., independent of anatomic niches, independent of biological and clinical heterogeneity of B-CLL, independent of B-cell activation, and at similar levels in all B-CLL samples tested)
Source tissue: bone marrow (ROR1 protein is selectively expressed on the surface of B-CLL cells); ROR1 protein is selectively expressed on the surface of B-CLL cells of lymphe nodes. Normal B cells, other normal blood cells, and normal adult tissues do not express cell surface ROR1; peripheral blood (ROR1 protein is selectively expressed on the surface of B-CLL cells); serum (soluble ROR1 protein is detectable in sera of less than 25% of B-CLL patients and a similar fraction of healthy donors at concentrations below 200 ng/mL)
Variants: T518M (ROR1 T518M polymorphism does not associate with prognostically distinct B-CLL subtypes)
Molecular weight: 120000 Da (Western blot analysis)
Cloning: expressed in HEK-293 cells or COS cells
Application: drug development (the restricted, uniform, and constitutive cell surface expression of ROR1 protein in B-CLL provides a strong incentive for the development of targeted therapeutics such as monoclonal antibodies)
Names used: receptor tyrosine kinase ROR1; ROR1

MacLeod, H.; Bhasin, N.; Wetzler, L.M. Role of protein tyrosine kinase and Erk1/2 activities in the Toll-like receptor 2-induced cellular activation of murine B cells by neisserial porin (2008), Clin. Vaccine Immunol., 15, 630-637.
Organisms: Mus musculus
Protein: strains C3H/HeJ and C57BL/6
Activators (+): PorB (PorB from Neisseria meningitidis is able to induce protein tyrosine kinase activity)
Inhibitors (-): genistein; Herbimycin
Source tissue: spleen (in B-cells of LPS-hyporesponsive strains C3H/HeJ, C57BL/6, and TLR2-deficient mice)
Application: B-cell proliferation and the induction of increased surface expression of costimulatory ligand CD86 by PorB are dependent on PTK activity and not Erk1/2 activation
Names used: Protein tyrosine kinase; PTK

Caldwell, C.C.; Martignoni, A.; Leonis, M.A.; Ondiveeran, H.K.; Fox-Robichaud, A.E.; Waltz, S.E. Ron receptor tyrosine kinase-dependent hepatic neutrophil recruitment and survival benefit in a murine model of bacterial peritonitis (2008), Crit. Care Med., 36, 1585-1593.
Organisms: Mus musculus
Protein: Mst1r (Q62190)
Variants: mice with a targeted deletion of the Ron tyrosine kinase signaling domain (TK-/-), show a significant decrease in survival time after bacterial infection compared with controls, which is associated with a significant increase in bacterial colony-forming units in the blood and several end-organs. The increased bacterial load is associated with increased liver necrosis and serum alanine aminotransferase levels. Neutrophils from TK-/- mice exhibit decreased spontaneous oxidative burst capacity ex vivo, and a reduced level of neutrophil migration to and translocation within the liver. Loss of Ron signaling results in significantly reduced production of serum monocyte chemoattractant protein-1 and interleukin-6 levels following cecal ligation and puncture, and peritoneal macrophage isolated from TK-/- mice exhibit blunted production of monocyte chemoattractant protein-1, interleukin-6, and macrophage inflammatory protein-2 following stimulation with endotoxin ex vivo
Application: medicine (intact Ron receptor protein enhances survival following cecal ligation and puncture-induced bacterial peritonitis in mice. Ron signaling negatively regulates the response to polymicrobial infection by regulating the activation and recruitment of inflammatory cells necessary for clearing a systemic bacterial burden. This effect may be regulated in part through the Ron-dependent, macrophage-mediated production of cytokines and chemokines, namely monocyte chemoattractant protein-1, interleukin-6, and macrophage inflammatory protein-2, important for neutrophil mobilization)
Names used: RON receptor tyrosine kinase

Delalande, J.M.; Barlow, A.J.; Thomas, A.J.; Wallace, A.S.; Thapar, N.; Erickson, C.A.; Burns, A.J. The receptor tyrosine kinase RET regulates hindgut colonization by sacral neural crest cells (2008), Dev. Biol., 313, 279-292.
Organisms: Gallus gallus, Homo sapiens
Activators (+): overexpression of RET by electroporation in sacral neural crest cells, increases their ability to colonize the hindgut [Homo sapiens]
Source tissue: hindgut [Gallus gallus]; neural crest (4fold increase in expression in vagal versus sacral neural crest cells) [Gallus gallus]
Cloning: overexpression of RET in sacral neural crest cells by electroporating RET into the sacral neural tube of quail embryos and heterotopically grafting into vagal neural crest cell-ablated chick embryos at the same stage of development [Homo sapiens]
Application: RET is a cell-intrinsic marker that regulates hindgut colonization by sacral neural crest cells, and has the ability to promote the enteric nervous system developmental potential of sacral neural crest cells towards that of vagal neural crest cells [Gallus gallus, Homo sapiens]
Names used: receptor tyrosine kinase RET [Gallus gallus, Homo sapiens]

Schulte, J.H.; Kuhfittig-Kulle, S.; Klein-Hitpass, L.; Schramm, A.; Biard, D.S.; Pfeiffer, P.; Eggert, A. Expression of the TrkA or TrkB receptor tyrosine kinase alters the double-strand break (DSB) repair capacity of SY5Y neuroblastoma cells (2008), DNA Repair, 7, 1757-1764.
Organisms: Homo sapiens, Rattus norvegicus
Protein: NTRK3 (Q16288) [Homo sapiens]; Ntrk1 (P35739) [Rattus norvegicus]
Activators (+): brain-derived neurotrophic factor (activates TrkB) [Homo sapiens]; sustained Ras activation in response to TrkA activation mediates differentiation, whereas transient activation results in proliferation [Rattus norvegicus]; nerve growth factor (activates TrkA, which leads to differentiation of neurons and neurobalstoma cells, whereas it induces proliferation of fibroblasts and apoptosis of medulloblastoma cells) [Homo sapiens]; neurotrophin 3 (activates TrkC) [Homo sapiens]; neurotrophin 4 (activates TrkB) [Homo sapiens]
Source tissue: medulloblastoma cell (TrkC) [Homo sapiens]; Trks appear to have a high capacity for ligand-independent activation, presumably via spontaneous interactions. High levels of Trk expression elicit autophosphorylation in the absence of neurotrophins [Homo sapiens]; neuroblastoma cell (high expression of TrkA in neuroblastomas with favorable biological features and is highly correlated with patient survival, whereas TrkB is mainly expressed on unfavorable, aggressive neuroblastomas. TrkC is highly expressed in favorable neuroblastomas) [Homo sapiens]; PC-12 cell [Rattus norvegicus]; SH-SY5Y cell [Homo sapiens]
Variants: TrkA mutants defective in association sites for intracellular effector molecules in normal neuronal cells [Homo sapiens]
Cloning: TrkA or TrkB stably expressed in SH-SY5Y cells [Homo sapiens]
Application: medicine (TrkA and TrkB are the major players in neuroblastoma biology. High expression of TrkA is associated with favorable prognosis, but also with a lack of structural chromosomal changes, whereas TrkB is mainly expressed on neuroblastoma demonstrating high genomic instability. TrkB is associated with a favorable biology and good prognosis in medullary thyroid carcinoma) [Homo sapiens]
Names used: TrkA [Rattus norvegicus, Homo sapiens]; trkB [Homo sapiens]; TrkC [Homo sapiens]

Lueth, A.; Loewe, W. Syntheses of 4-(indole-3-yl)quinazolines: a new class of epidermal growth factor receptor tyrosine kinase inhibitors (2008), Eur. J. Med. Chem., 43, 1478-1488.
Organisms: Homo sapiens
Substrates and products: poly(Glu:Tyr) + ATP -> ADP + poly(Glu:Tyr) phosphate
Inhibitors (-): 4-(5-bromoindole-3-yl)-6,7-dimethoxyquinazoline (relatively potent inhibitor of EGFR-TK activity); 4-(5-chloro-6-fluoro-indole-3-yl)-6,7-di-(2-methoxyethoxy)quinazoline (relatively potent inhibitor of EGFR-TK activity); 4-(5-chloro-6-fluoroindole-3-yl)-6,7-dimethoxyquinazoline (relatively potent inhibitor of EGFR-TK activity, is a dual EGFR-TK and HER-2-TK inhibitor); 4-(5-chloro-6-fluoroindole-3-yl)-7-methoxy-6-(3-morpholin-4-ylpropoxy)quinazoline (relatively potent inhibitor of EGFR-TK activity, is a dual EGFR-TK and HER-2-TK inhibitor); 4-(6-fluoro-5-methylindole-3-yl)-6,7-dimethoxyquinazoline (relatively potent inhibitor of EGFR-TK activity)
IC50: 0.000131 mM for 4-(5-bromoindole-3-yl)-6,7-dimethoxyquinazoline; 0.000209 mM for 4-(5-chloro-6-fluoroindole-3-yl)-6,7-dimethoxyquinazoline; 0.000333 mM for 4-(5-chloro-6-fluoroindole-3-yl)-7-methoxy-6-(3-morpholin-4-ylpropoxy)quinazoline; 0.000472 mM for 4-(5-chloro-6-fluoro-indole-3-yl)-6,7-di-(2-methoxyethoxy)quinazoline; 0.000533 mM for 4-(6-fluoro-5-methylindole-3-yl)-6,7-dimethoxyquinazoline
Source tissue: A-498 cell; ACHN cell; HT-29 cell; IGROV-1 cell; EKVX cell, HOP-92 cell, NCI-H322M cell, TK-10 cell and SNB-75 cell; PC-3 cell; SKOV-3 cell
Application: drug development (new substance class (4-(indole-3-yl)quinazolines) for the treatment of EGFR-dependent tumors, showing strong fluorescences. No connection between cytotoxicity and EGFR-TK inhibition)
Names used: EGFR tyrosine kinase; EGFR-TK; epidermal growth factor receptor tyrosine kinase

Sritana, N.; Auewarakul, C.U. KIT and FLT3 receptor tyrosine kinase mutations in acute myeloid leukemia with favorable cytogenetics: Two novel mutations and selective occurrence in leukemia subtypes and age groups (2008), Exp. Mol. Pathol., 85, 227-231.
Organisms: Homo sapiens
Protein: Southeast Asian acute myeloid leukemia patients
Variants: FLT3 mutations affect more females than males (80% vs 20%) whereas KIT mutations have no significant effect on the gender distribution. KIT mutations are commonly found in patients aged between 41-60 years whereas FLT3 mutations are frequently found in patients aged between 21-40. Most mutant KIT cases belong to acute myeloid leukemia-M2 subtype (63.6%) whereas most mutant FLT3 cases belong to acute myeloid leukemiaL-M3 subtype (60%). KIT-mutated patients and demonstrate a high expression of myeloid antigens and CD56 lymphoid antigen. FLT3 mutation is coexistent with PML-RARalpha with markedly low or no CD11c and HLA-DR expression
Application: drug development (targeting therapy with specific RTK inhibitors may provide benefits for a subgroup of acute myeloid leukemia patients with favorable chromosomes who also carry selective types of RTK mutations. KIT and FLT3 mutations preferentially exist in distinct clinical and genetic acute myeloid leukemia subtypes, reflecting unique leukemogenetic mechanisms)
Names used: FLT3; KIT; receptor tyrosine kinase; RTK

Wong, C.I.; Yap, H.L.; Lim, S.G.; Guo, J.Y.; Goh, B.C.; Lee, S.C. Lack of somatic ErbB2 tyrosine kinase domain mutations in hepatocellular carcinoma (2008), Hepatol. Res., 38, 838-841.
Organisms: Homo sapiens
Source tissue: hepatocellular carcinoma tissue
Application: medicine (no exonic mutation in the tyrosine kinase domain of ErbB2 in Asian hepatocellular carcinoma patients. Alternative mechanisms may be responsible for the observed efficacy of ErB1 and ErbB2 tyrosine kinase inhibitors)
Names used: ErbB2 tyrosine kinase

Daneshmanesh, A.H.; Mikaelsson, E.; Jeddi-Tehrani, M.; Bayat, A.A.; Ghods, R.; Ostadkarampour, M.; Akhondi, M.; Lagercrantz, S.; Larsson, C.; Osterborg, A.; Shokri, F.; Mellstedt, H.; Rabbani, H. Ror1, a cell surface receptor tyrosine kinase is expressed in chronic lymphocytic leukemia and may serve as a putative target for therapy (2008), Int. J. Cancer, 123, 1190-1195.
Organisms: Homo sapiens
Protein: ROR1 (Q01973)
Activators (+): PMA/ionomycin (chronic lymphocytic leukemia cells and normal tonsil B cells, which constitutively express Ror1 mRNA, can not be further activated. In contrast, a 15 to 25fold increase in the ROR1 mRNA expression was observed in in vitro activated normal B and T cells)
Localisation: cell surface
Source tissue: BMMC cell (expresses ROR1 at the mRNA level); CLL cell expresses ROR1 mRNA. Blood lymphocytes from chronic lymphocytic leukemia patients express surface Ror1. No difference in the Ror1 protein expression comparing progressive and nonprogressive chronic lymphocytic leukemia patients. ROR1 is not expressed in healthy donor PBMC, isolated normal B cells and T cells or enriched blood granulocytes; PBMC cell (PBMC cells of chronic lymphocytic leukemia patients express ROR1 at the mRNA level); tonsil (ROR1 is weakly expressed in tonsil B-cells)
Variants: no major genomic aberrations (mutations or truncation) of ROR1
Molecular weight: 105000-130000 Da (Western blot analysis)
Names used: ROR1

Ueno, Y.; Sakurai, H.; Tsunoda, S.; Choo, M.K.; Matsuo, M.; Koizumi, K.; Saiki, I. Heregulin-induced activation of ErbB3 by EGFR tyrosine kinase activity promotes tumor growth and metastasis in melanoma cells (2008), Int. J. Cancer, 123, 340-347.
Organisms: Mus musculus
Protein: Egfr (Q01279), Erbb3 (Q61526)
Activators (+): heregulin (induces phosphorylation of ErbB3 and metastatic properties including MMP-9 expression, invasion, adhesion and experimental lung metastasis in vivo); heregulin (rapidly induces phosphorylation of EGFR)
Inhibitors (-): PD153035 (inhibits tyrosine kinase activity of EGFR and whereby blocks cellular responses of activated ErbB3. It inhibits heregulin-induced VEGFA expression; inhibits tyrosine kinase activity of EGFR and whereby blocks cellular responses of activated ErbB3. It inhibits heregulin-induced VEGFA expression); shRNA (sh-ErbB3 cells normally metastasize to the lung, but the heregulin-induced increase in metastasis is completely abrogated. Inactivation of ErbB3 by shRNA does not directly influence the formation of metastatic colonies in the experimental metastasis model, although heregulin-induced enhancement is completely dependent on ErbB3. However, spontaneous metastasis by inoculating the cells without heregulin stimulation into the foot pad is significantly decreased); siRNA (local injection of siRNA against ErbB3 with the atolocollagen results in a decrease in the tumor growth of parent B16-BL6 cells)
Source tissue: B16-BL6 cell (overexpression of functional ErbB3); overexpression of EGFR in CBO140C12 cells; overexpression of ErbB2, but not ErbB3 in CBO140C12 cells
Application: medicine (heregulin-induced activation of ErbB3 via EGFR (EGFR is a possible heterodimeric counterpart of ErbB3) promotes tumor growth and metastasis of melanoma cells)
Names used: Egfr; ErbB2; ErbB3; ErbB3 receptor tyrosine kinase

Abdulhussein, R.; Koo, D.H.; Vogel, W.F. Identification of disulfide-linked dimers of the receptor tyrosine kinase DDR1 (2008), J. Biol. Chem., 283, 12026-12033.
Organisms: Homo sapiens
Protein: DDR1 (Q08345)
Activators (+): Collagen (250 kDa dimeric DDR1a entity is phosphorylated upon ligand stimulation); cysteines at position 303 and 348 are involved in covalent dimerization and/or ligand-induced receptor activation
Source tissue: T-47D cell
Variants: C289S (strong ligand-triggered phosphorylation as for the wild-type DDR1. In the absence of beta-mercaptoethanol, forms dimers (250 kDa). Binds to immobilized collagen at comparable levels as the wild-type. DDR1b and C289S constructs bind to collagen-agarose beads equally well); C303S (no ligand-triggered phosphorylation. In the absence of beta-mercaptoethanol, does not form dimers. Has a significantly lower affinity to bind to immobilized collagen, relative to wild type DDR1. Shows no affinity to collagen-agarose beads); C348S (no ligand-triggered phosphorylation. In the absence of beta-mercaptoethanol, does not form dimers. Has a significantly lower affinity to bind to immobilized collagen, relative to wild type DDR1. Shows no affinity to collagen-agarose beads); DDR1 mutants lacking the stalk region fail to form dimers, whereas deletion of the discoidin domain does not prevent dimerization
Subunits: dimer (SDS-PAGE, both a monomer and 250 kDa dimer under nonreducing conditions, 125 kDa monomeric protein under reducing conditions)
Molecular weight: 125000 Da (Western blot analysis, under reducing conditions); 250000 Da (Western blot analysis, under nonreducing conditions)
Cloning: MCF-7 cells stably transfected with a mammalian expression vector pIRES-Neo containing the FLAG-tagged human cDNA of DDR1 isoforms a and d. 293 cells transfected with plasmids coding for HA-tagged DDR1a and DDR1d. Mutant constructs expressed in 293 cells
Application: existence of a disulfide-linked, dimeric form of DDR1 in human cells, which is activated upon collagen stimulation. Two cysteines in the stalk region of the receptor are most likely necessary not only for the formation of covalent dimers but also for proper receptor post-translational maturation
Names used: DDR1; discoidin domain receptor 1; receptor tyrosine kinase

Nomachi, A.; Nishita, M.; Inaba, D.; Enomoto, M.; Hamasaki, M.; Minami, Y. Receptor tyrosine kinase Ror2 mediates Wnt5a-induced polarized cell migration by activating c-Jun N-terminal kinase via actin-binding protein filamin A (2008), J. Biol. Chem., 283, 27973-27981.
Organisms: Homo sapiens, Mus musculus
Protein: ROR2 (Q01974) [Homo sapiens]
Inhibitors (-): siRNA (suppressed expression of Ror2, which results in impaired microtubule-organizing center reorientation following Wnt5a stimulation) [Homo sapiens]; siRNA (knocks down Ror2 expression, results in a drastic inhibition of Wnt5a CM- or purified Wnt5a-induced wound closure and no lamellipodia formation following Wnt5a stimulation. Wnt5a-induced microtubule-organizing center reorientation is also impaired in Ror2-depleted cells) [Mus musculus]
Source tissue: HeLa cell [Homo sapiens]; NIH-3T3 cell [Mus musculus]
Variants: differences in Wnt5a-induced wound closure and microtubule-organizing center reorientation are not detectable in immortalized mouse embryonic fibroblasts from wild-type and Ror2-/- embryos [Mus musculus]
Application: medicine (in wound-healing, Ror2 plays critical roles in Wnt5a-induced cell migration by regulating formation of lamellipodia and reorientation of microtubule-organizing center. Wnt5a/Ror2 activates c-Jun N-terminal kinase JNK, through a process involving filamin A and PKCsigma, to regulate polarized cell migration) [Mus musculus, Homo sapiens]
Names used: receptor tyrosine kinase Ror2 [Mus musculus, Homo sapiens]

Bocharov, E.V.; Mayzel, M.L.; Volynsky, P.E.; Goncharuk, M.V.; Ermolyuk, Y.S.; Schulga, A.A.; Artemenko, E.O.; Efremov, R.G.; Arseniev, A.S. Spatial structure and pH-dependent conformational diversity of dimeric transmembrane domain of the receptor tyrosine kinase EphA1 (2008), J. Biol. Chem., 283, 29385-29395.
Organisms: Homo sapiens
Activators (+): local environment and membrane surface potential can modulate dimerization and activation of the receptor
Localisation: cytoplasm; membrane (EphA1 transmembrane segments associate in a right-handed parallel alpha-helical bundle, region (544-569)2, through the N-terminal glycine zipper motif A550X3G554X3G558. Dimerization of the transmembrane fragment of the EphA1 receptor)
Subunits: homodimer
pH range: 4.3-6.3 (under acidic conditions, the N terminus of the transmembrane helix is stabilized by an N-capping box formed by the uncharged carboxyl group of Glu547, whereas its deprotonation results in a rearrangement of hydrogen bonds, fractional unfolding of the helix, and a realignment of the helix-helix packing with appearance of additional minor dimer conformation utilizing seemingly the C-terminal GG4-like dimerization motif A560X3G564)
Cloning: 38-residue EphA1 fragment 536573 expressed in Escherichia coli BL21(DE3)pLysS
Purification: by gel filtration
Application: possible physiological role of the EphA1 receptor as an extracellular pH sensor. Glu547 may serve as a sensor of the environment surrounding the EphA1 receptor on the cell surface, and its deprotonation may partly disrupt the coupling between the extracellular and cytoplasmic domains of the receptor because of transient local melting of helical structure and thus modulate signal transduction
Names used: EphA1; EphA1 receptor; receptor tyrosine kinase EphA1

Sangwan, V.; Paliouras, G.N.; Abella, J.V.; Dube, N.; Monast, A.; Tremblay, M.L.; Park, M. Regulation of the Met receptor tyrosine kinase by the protein tyrosine phosphatases PTP1B and TCPTP (2008), J. Biol. Chem., 283, 34374-34383.
Organisms: Homo sapiens, Mus musculus
Activators (+): heregulin (ligand for the Met receptor) [Mus musculus]; heregulin (loss of tyrosine phosphorylation of the receptor is detectable as early as 15 min post-chase, whereas Met itself is stable, demonstrating that under these conditions Met is significantly dephosphorylated prior to degradation) [Homo sapiens]; Met tyrosine phosphorylation is elevated in cells in which the levels of either PTP1B or TCPTP are knocked down by specific siRNA, but not in cells transfected with scrambled siRNA. When both PTP1B and TCPTP are targeted together, up to 3fold higher tyrosine phosphorylation of Met is observed, suggesting an additive role for these phosphatases in the regulation of tyrosine phosphorylation of Met [Homo sapiens]
Inhibitors (-): cycloheximide (depletes the synthetic pool of Met receptor) [Homo sapiens]; protein tyrosine phosphatase 1B (PTP1B, requirement for Y1234 and Y1235 in the Met receptor activation loop for interaction with PTP1B) [Homo sapiens]; protein tyrosine phosphatase 1B (PTP1B, negative regulator of Met. Loss of protein tyrosine phosphatase 1B enhances heregulin-mediated phosphorylation of Met. Interaction with Met requires phosphorylation of twin tyrosines (Y1234/35) in the activation loop of the Met kinase domain) [Mus musculus]; T-cell phosphatase (TCPTP, requirement for Y1234 and Y1235 in the Met receptor activation loop for interaction with TCPTP) [Homo sapiens]
Localisation: cytoplasm (active Met) [Homo sapiens]; in the absence of heregulin, localization of PTP1B D/A, but not wild-type PTP1B with endogenous Met receptor in a perinuclear structure. Stimulation with heregulin, PTP1B D/A, but not cells overexpressing PTP1B wild-type is present in peripheral puncta with the Met receptor at 5' post-stimulation. Trapping mutants of both PTP1B and the ER-targeted TCPTP isoform, TC48, colocalize with Met. Activation of Met enables the nuclear-localized isoform of TCPTP, TC45, to exit the nucleus [Homo sapiens]
Source tissue: HeLa cell [Homo sapiens]; liver [Mus musculus]
Variants: K1110A (dead Met kinase, present at the plasma membrane) [Homo sapiens]; Y1003F (coimmunoprecipitates with D/A mutants of PTP1B and TCPTP, although the interaction is decreased when compared to wild-type Met with TCPTP) [Homo sapiens]; Y1234/Y1235F (substitution of both tyrosine residues additionally decreases the ability of both TCPTP (D/A) and PTP1B (D/A) mutants to coimmunoprecipitate with Met) [Homo sapiens]; Y1234F (coimmunoprecipitation of tyrosine-phosphorylated Met with TCPTP (D/A) or PTP1B (D/A) decreases significantly) [Homo sapiens]; Y123F (coimmunoprecipitation of tyrosine-phosphorylated Met with TCPTP (D/A) or PTP1B (D/A) decreases significantly) [Homo sapiens]; Y1349F (no significant decrease in the ability of PTP1B D/A or TCPTP D/A mutants to coimmunoprecipitate) [Homo sapiens]; Y1349F/Y1356F (no significant decrease in the ability of PTP1B D/A or TCPTP D/A mutants to coimmunoprecipitate) [Homo sapiens]; Y1356F (no significant decrease in the ability of PTP1B D/A or TCPTP D/A mutants to coimmunoprecipitate) [Homo sapiens]
Application: PTP1B and TCPTP play distinct and non-redundant roles in the regulation of the Met receptor tyrosine kinase. Residues Y1234 and Y1235 of Met are essential for the interaction of Met with TCPTP and PTP1B, while Y1003 may play an accessory role [Homo sapiens]
Names used: hepatocyte growth factor receptor [Mus musculus, Homo sapiens]; MET [Mus musculus, Homo sapiens]; Met receptor-tyrosine kinase [Mus musculus, Homo sapiens]; Met RTK [Mus musculus, Homo sapiens]

Vazquez-Martin, A.; Ortega-Delgado, F.J.; Fernandez-Real, J.M.; Menendez, J.A. The tyrosine kinase receptor HER2 (erbB-2): From oncogenesis to adipogenesis (2008), J. Cell. Biochem., 105, 1147-1152.
Organisms: Mus musculus
Protein: Erbb2 (P70424)
Localisation: cytoplasm (cytoplasmic expression of HER2 significantly augments during the differentiation of preadipocytes); plasma membrane (cell membrane-associated expression of HER2 significantly augments during the differentiation of preadipocytes)
Source tissue: 3T3-L1 cell (HER2 is absent in undifferentiated cultures of adipocytes, not subjected to hormonal treatment but processed at the same time as the differentiating cultures from day 0 to day 14. Expression of HER2 significantly augments during the differentiation of preadipocytes. HER2 acculmulation reaches a maximum at day 9)
Application: medicine (non-oncogenic role for HER2 in the process of adipose differentiation and HER2 may represent a previously unrecognized target to manage obesity via the lipogenic enzyme FASN)
Names used: ErbB-2; HER2; tyrosine kinase receptor HER2